Pathway figure: Molecular mechanisms involved in osteogenesis and ECM remodeling mediated by endothelial cell‐derived signals
Paper: Venous Endothelial Cells Promote Osteoblast Differentiation More Effectively Than Arterial Cells via TGF‐β/BMP9 and Notch Pathway‐Related Gene Expression. Célio J. C. Fernandes, et al. Cell Biochem Funct. 2026 Jan 16;44(1). PMC12809378, F9
Automatic matches of the figure's words to Homo sapiens gene names (unchecked): SRC, FGR, FYN, YES1, ITGA1, ITGA10, ITGA11, ITGA2, ITGA2B, ITGA3, ITGA4, ITGA5, ITGA6, ITGA7, ITGA8, ITGA9, ITGAD, ITGAE, ITGAL, ITGAM, ITGAV, ITGAX, ITGB1, ITGB2, ITGB3, ITGB4, ITGB5, ITGB6, ITGB7, ITGB8, ITGBL1, BMP1, BMP2, BMP3, BMP4, BMP5, BMP6, BMP7, BMP8A, BMP8B, BMP10, BMP15, GDF1, GDF2, GDF3, GDF5, GDF6, GDF7, PTK2, CFL1, CFL2, DSTN, ACTA1, ACTA2, ACTB, ACTC1, ACTG1, ACTG2, HIF1A, VEGFA, VEGFB, VEGFC, VEGFD, PGF, ATP8A2, ARNT, SP7, ALPP, ATHS, SLPI, CCL27, ATRNL1, PDLIM3, NAT10, ASRGL1, RUNX2, ALPL

Caption: Molecular mechanisms involved in osteogenesis and ECM remodeling mediated by endothelial cell‐derived signals. This scheme assembly the key signaling pathways and cellular processes involved in osteoblast differentiation and extracellular matrix (ECM) remodeling as influenced by endothelial cell‐derived factors. Integrin's initiate cell migration, survival, and growth by activating Src and FAK, leading to cytoskeletal rearrangements via Cofilin. Growth factors and TGF‐β activate their respective receptors, triggering the SMADs protein complex that translocate to the nucleus, promoting the expression of osteogenic markers such as Osterix, Runx2, and ALP. BMP signaling further enhances this process through SMADs‐mediated transcriptional regulation. Hypoxia within the bone microenvironment stabilizes HIF‐1α and HIF‐1β, which together induce the expression of VEGF, supporting angiogenesis and osteogenesis. Matrix vesicles, containing enzymes such as TNAP and NPP1, play a critical role in ECM remodeling by regulating phosphate homeostasis and facilitating mineral deposition, crucial for bone matrix formation. This integrated signaling network underscores the coupling of angiogenesis and osteogenesis, highlighting the significant role of endothelial cells in bone regeneration
